Relations of Homo sapiens Pseudoecgonyl-CoA in Recon X, through Pathway Commons
Pathway Commons derived these pairs by rule from the database's reactions. Any PMIDs belong to those reactions, and may not test the pair.

Pseudoecgonyl-CoA is produced from Pseudoecgonine [PMID 8572717]; coenzyme A(4-) [PMID 8572717].